A mathematical model (Homo sapiens)

Compartments: Cell (size 1)

Species
- Cdk1CycB: initial 20; UniProt P06493 CDK1; GO:0097125; UniProt P14635 CCNB1
- APC: initial 0; UniProt P25054 APC
- CycB: initial 60; UniProt P14635 CCNB1

Reactions
1. R1: (nothing) => Cdk1CycB
   modifiers: APC, CycB
   rate = Cell * func1_Cdk1_activation(Ks, Adeg, Cdk1CycB, Bdeg, APC, n_apc, EC50apc, Acdc, Bcdc, n_cdc, EC50cdc, CycB, Awee, Bwee, EC50wee, n_wee)
2. R2: (nothing) => CycB
   modifier: APC
   rate = Cell * func2_CycB_regulation(Ks, Adeg, CycB, Bdeg, APC, n_apc, EC50apc)
3. R3: (nothing) => APC
   modifier: Cdk1CycB
   rate = Cell * func3_APC_regulation(AK, BK, Cdk1CycB, n_K, EC50K, APC, AP, BP, EC50P, n_P)

Functions
- func1_Cdk1_activation(Ks, Adeg, Cdk1CycB, Bdeg, APC, napc, EC50apc, Acdc, Bcdc, ncdc, EC50cdc, CycB, Awee, Bwee, EC50wee, nwee) = Ks - Adeg * Cdk1CycB - Bdeg * APC^napc * Cdk1CycB / (EC50apc^napc + APC^napc) + (Acdc + Bcdc * Cdk1CycB^ncdc / (EC50cdc^ncdc + Cdk1CycB^ncdc)) * (CycB - Cdk1CycB) - (Awee + Bwee * EC50wee^nwee / (EC50wee^nwee + Cdk1CycB^nwee)) * Cdk1CycB
- func2_CycB_regulation(Ks, Adeg, CycB, Bdeg, APC, napc, EC50apc) = Ks - Adeg * CycB - Bdeg * APC^napc * CycB / (EC50apc^napc + APC^napc)
- func3_APC_regulation(AK, BK, Cdk1CycB, nK, EC50K, APC, AP, BP, EC50P, nP) = (AK + BK * (Cdk1CycB / 200)^nK / ((Cdk1CycB / 200)^nK + EC50K^nK)) * (1 - APC) - (AP + BP * EC50P^nP / (APC^nP + EC50P^nP)) * APC

Parameters
Ks = 0.1; Adeg = 0.001; Bdeg = 0.02; Acdc = 0.5; Bcdc = 1.5; EC50cdc = 30; n_cdc = 10; Awee = 0.5; Bwee = 1; EC50wee = 30; n_wee = 10; EC50apc = 0.5
n_apc = 10; AK = 0; BK = 0.25; EC50K = 0.18; n_K = 5; AP = 0.025; BP = 0.5; EC50P = 0.18; n_P = 5

This is Araujo2016 - Positive feedback in Cdk1 signalling keeps mitotic duration short and constant (BioModels BIOMD0000000657).

Organism: Homo sapiens
Publication: PMID 27768873
Annotated as: PW:0000092

Araujo2016 - Positive feedback in Cdk1 signalling keeps mitotic duration short and constant
This model is described in the article:
Positive Feedback Keeps Duration of Mitosis Temporally Insulated from Upstream Cell-Cycle Events.
Araujo AR, Gelens L, Sheriff RS, Santos SD.
Mol. Cell 2016 Oct; 64(2): 362-375
Abstract:
Cell division is characterized by a sequence of events by which a cell gives rise to two daughter cells. Quantitative measurements of cell-cycle dynamics in single cells showed that despite variability in G1-, S-, and G2 phases, duration of mitosis is short and remarkably constant. Surprisingly, there is no correlation between cell-cycle length and mitotic duration, suggesting that mitosis is temporally insulated from variability in earlier cell-cycle phases. By combining live cell imaging and computational modeling, we showed that positive feedback is the molecular mechanism underlying the temporal insulation of mitosis. Perturbing positive feedback gave rise to a sluggish, variable entry and progression through mitosis and uncoupled duration of mitosis from variability in cell cycle length. We show that positive feedback is important to keep mitosis short, constant, and temporally insulated and anticipate it might be a commonly used regulatory strategy to create modularity in other biological systems.